One subsystem of Richards2016 - Genome-scale metabolic reconstruction of Methanococcus maripaludis (iMR539) (BioModels BIOMD0000001099), a genome-scale metabolic model of Methanococcus maripaludis: 8 reactions and 5 genes.

1. GTP 7,8-8,9-dihydrolase, EC 3.5.4.16
   H2O + GTP → Formamidopyrimidine nucleoside triphosphate  (cytosol)
   Genes: MMP0034

2. Formamidopyrimidine nucleoside triphosphate 7,8-8,9-dihydrolase, EC 3.5.4.16
   H2O + Formamidopyrimidine nucleoside triphosphate ⇌ H+ + 2,5-Diaminopyrimidine nucleoside triphosphate + Formate  (cytosol)
   Genes: MMP0034

3. GTP 7,8-8,9-dihydrolase, EC 3.5.4.16, 6.-.-.-
   2,5-Diaminopyrimidine nucleoside triphosphate ⇌ 2,5-Diamino-6-(5'-triphosphoryl-3',4'-trihydroxy-2'-oxopentyl)- amino-4-oxopyrimidine  (cytosol)
   Genes: MMP0034

4. 2-Amino-4-hydroxy-6-(erythro-1,2,3-trihydroxypropyl), EC 3.5.4.16
   2,5-Diamino-6-(5'-triphosphoryl-3',4'-trihydroxy-2'-oxopentyl)- amino-4-oxopyrimidine → H2O + 7,8-Dihydroneopterin 3'-triphosphate  (cytosol)
   Genes: MMP0034

5. GTP 7,8-8,9-dihydrolase, EC 3.5.4.16
   H2O + GTP → H+ + Formate + 7,8-Dihydroneopterin 3'-triphosphate  (cytosol)
   Genes: MMP0034

6. Sedoheptulose-7-phosphate:D-glyceraldehyde-3-phosphate, EC 2.2.1.2
   Sedoheptulose7-phosphate + Glyceraldehyde3-phosphate ⇌ D-fructose-6-phosphate + D-Erythrose4-phosphate  (cytosol)
   Genes: MMP1308

7. dUTP nucleotidohydrolase, EC 3.6.1.19, 3.6.1.23
   H2O + dUTP → PPi + dUMP  (cytosol)
   Genes: MMP1075 or MMP1426

8. chorismate:L-glutamine aminotransferase, EC 2.6.1.85
   L-Glutamine + Chorismate ⇌ L-Glutamate + ADC  (cytosol)
   Genes: MMP1005

Genes: MMP0034, MMP1308, MMP1075, MMP1426, MMP1005

Subsystem: Folate Biosynthesis